Automatic matches of the figure's words to Homo sapiens gene names (unchecked): SLC25A11, ACAN

Caption: Role for trans-astrocytic lactate trafficking in glutamate turnover. Why would the brain want a lactate transport from one astrocyte to different neighboring astrocytes? One possibility is that lactate-pyruvate interconversions could be of importance for proposed pathways linking glutamate formation, which is astrocyte-specific, with its oxidative degradation, which may also be mainly or exclusively astrocytic (see papers cited in Hertz and Rodrigues, ). The proposed pathways linking glutamate synthesis, excitatory neurotransmission, and glutamate oxidation are illustrated in this figure. Pathway 1 (numbered in yellow rectangle) shows the proposed cytosolic-mitochondrial metabolite trafficking associated with astrocytic production of glutamine. Pathway 2 shows glutamine transfer from astrocytes to glutamatergic neurons and extracellular release of transmitter glutamate. Pathway 3 illustrates subsequent re-uptake of glutamate and its oxidative metabolism in astrocytes. Pathway 4 provides the necessary aspartate- and oxaloacetate-dependent connections between pathways 1 and 3, with all pathways located in the same cell. A major problem with this model is that glutamate formation and oxidation may not occur in the same astrocyte, but, instead, in spatially-separated astrocytes. Trans-astrocytic lactate transport and its subsequent conversion to pyruvate and carboxylation would allow rapid synthesis of oxaloacetate (OAA) and aspartate that are needed for oxidation and synthesis of glutamate, respectively, according to this model (pathway 4) (lower right corner for OAA and upper left corner for aspartate). Lactate influx (shown in capital letters and with black arrows) could compensate for a lack of trafficking of these two compounds (pathway 4) between spatially separated glutamate-synthesizing and glutamate-oxidizing astrocytes. In addition, provision of lactate-derived pyruvate to astrocytes would provide a faster source than glucose for provision of the precursor carbon skeleton, and if only one of the two glucose molecules is replaced with pyruvate, malate would still be able to enter the mitochondria during glutamate synthesis. Biosynthesis of glutamine is shown in brown, and metabolic degradation of glutamate in blue. Redox shuttling and astrocytic release of glutamine and uptake of glutamate are shown in black, and neuronal hydrolysis of glutamine to glutamate and its release is shown in red. Reactions involving or resulting from transamination between aspartate and oxaloacetate are shown in green. Lactate could provide pyruvate for many of the reactions in these pathways in many astrocytes. AGC1, aspartate-glutamate exchanger, aralar; α-KG, α-ketoglutarate; Glc, glucose; Pyr, pyruvate; OGC, malate/α-KG exchanger. Slightly modified from Hertz (), with permission of the author. ©2011 International Society for Cerebral Blood Flow and Metabolism, Inc.
Paper: Fluxes of lactate into, from, and among gap junction-coupled astrocytes and their interaction with noradrenaline. Leif Hertz, et al. Front Neurosci. 2014;8:261. PMC4158791, F2
Pathway figure: Role for trans-astrocytic lactate trafficking in glutamate turnover
